# internalin A
KEGG ortholog K13730
Symbol: inlA

Pathways:
* Bacterial invasion of epithelial cells (map05100)

References:
* Franciosa G et al. Expression of internalin A and biofilm formation among Listeria monocytogenes clinical isolates. Int J Immunopathol Pharmacol 22:183-93 (2009) doi:10.1177/039463200902200121
